Pathway figure: Signaling pathway mobilized by GPIbA in response to botrocetin (bt)/ von Willebrand factor (VWF) treatment of suspension washed mouse platelets
Paper: Evaluation of the physiological significance of botrocetin/von Willebrand factor in vitro signaling. J. Liu, et al. J Thromb Haemost. ;6(11):1915-1922. PMC2982674, F1

Caption: The signaling pathway mobilized by GPIbα in response to botrocetin (bt)/ von Willebrand factor (VWF) treatment of suspension washed mouse platelets. The signaling pathway is not comprehensive, but provides background information for this in vivo study [,,].
